SynGO synapse annotation of Rps11
Organism: Mus musculus
Type: Gene Ontology causal activity model
Rationale: Suppl. Table S1 row 3494. Experimental description: "In-depth protein profiling of the postsynaptic density from mouse hippocampus using data-independent acquisition proteomics."
Gene products: Rps11

Annotated activities:
1. activity of Rps11 [PMID 25211037]
   occurs in: synapse (part of hippocampal formation) [PMID 25211037]